CGP 20712A
Mustela, Comparative Toxicogenomics Database, MeSH C049763

Interactions in context:
- CGP 20712A inhibits the reaction [cyanopindolol binds to ADRB1 protein] (PMID 11815381)
